Organism: Yersinia pseudotuberculosis serotype O:3 (strain YPIII)

Sub-pathway: GMP from XMP (L-Gln route)
Step 1 of 1: GMP synthase [glutamine-hydrolyzing], gene guaA (YPK_1303), UniProt B1JSB0, EC 6.3.5.2
  XMP + L-glutamine + ATP + H2O = GMP + L-glutamate + AMP + diphosphate + 2 H(+) [RHEA:11680]
  Function: Catalyzes the synthesis of GMP from XMP.
  Evidence for the pathway: by sequence model

Pathway: GMP biosynthesis (purine metabolism) in Yersinia pseudotuberculosis serotype O:3 (strain YPIII).
